Pathway: pyridoxal 5'-phosphate biosynthesis
Organism: Aspergillus nidulans (strain FGSC A4 / ATCC 38163 / CBS 112.46 / NRRL 194 / M139) (Emericella nidulans)

Class: Cofactor biosynthesis

Member: Pyridoxal 5'-phosphate synthase subunit pyroA, gene pyroA, UniProt Q9UW83, EC 4.3.3.6
  aldehydo-D-ribose 5-phosphate + D-glyceraldehyde 3-phosphate + L-glutamine = pyridoxal 5'-phosphate + L-glutamate + phosphate + 3 H2O + H(+) [RHEA:31507]
